# dissimilatory sulfite reductase alpha subunit
KEGG ortholog K11180
Symbol: dsrA
EC: 1.8.1.22

[Reactions catalysed]
- Trithionate + HO- + NAD+ + 2 H2O <=> 3 HSO3- + NADH + H+ (R00295)
- Protein-trisulfide + NAD+ + 3 H2O <=> Protein dithiol + Sulfite + NADH + H+ (R00861)
- 2,4-Diamino-6-hydroxylaminotoluene <=> 2,4,6-Triaminotoluene (R08035)

[Pathways]
- Nitrotoluene degradation (map00633)
- Sulfur metabolism (map00920)
- Metabolic pathways (map01100)
- Microbial metabolism in diverse environments (map01120)
- Sulfur cycle (map01320)

[Modules]
- Dissimilatory sulfate reduction, sulfate => H2S (M00596)

[Functional classification]
- Enzymes > 1. Oxidoreductases > 1.8  Acting on a sulfur group of donors > 1.8.1  With NAD+ or NADP+ as acceptor > 1.8.1.22  dissimilatory sulfite reductase system

[Cross-references]
- COG: COG2221
- GO: 0018551

[References]
- Pott AS and Dahl C. Sirohaem sulfite reductase and other proteins encoded by genes at the dsr locus of Chromatium vinosum are involved in the oxidation of intracellular sulfur. Microbiology 144 ( Pt 7):1881-94 (1998) PMID:9695921
